L-leucine biosynthesis in Cupriavidus metallidurans (strain ATCC 43123 / DSM 2839 / NBRC 102507 / CH34) (Ralstonia metallidurans)

Class: Amino-acid biosynthesis

Sub-pathway: L-leucine from 3-methyl-2-oxobutanoate
Step 1 of 4: 2-isopropylmalate synthase, gene leuA (Rmet_0918), UniProt Q1LPX2, EC 2.3.3.13
  3-methyl-2-oxobutanoate + acetyl-CoA + H2O = (2S)-2-isopropylmalate + CoA + H(+) [RHEA:21524]
  Cofactors: Mn(2+)
  Location: Cytoplasm
  Evidence for the pathway: by sequence model
Step 3 of 4: 3-isopropylmalate dehydrogenase, gene leuB (Rmet_2472), UniProt Q1LKH7, EC 1.1.1.85
  (2R,3S)-3-isopropylmalate + NAD(+) = 4-methyl-2-oxopentanoate + CO2 + NADH [RHEA:32271]
  Cofactors: Mg(2+), Mn(2+)
  Location: Cytoplasm
  Function: Catalyzes the oxidation of 3-carboxy-2-hydroxy-4-methylpentanoate (3-isopropylmalate) to 3-carboxy-4-methyl-2-oxopentanoate. The product decarboxylates to 4-methyl-2 oxopentanoate.
  Evidence for the pathway: by sequence model
